Ligand: Gng12
Organism: Mus musculus
Protein name: Guanine nucleotide-binding protein G(I)/G(S)/G(O) subunit gamma-12

Receptors in cell-cell communication lists:
1. Kcnj6 (G protein-activated inward rectifier potassium channel 2): listed by CellTalkDB; PMID 27074662